chaA
Escherichia coli K-12 MG1655, RegulonDB 14.5

Location: 1270749-1271849, reverse strand
Promoter sequences: the transcription start is the capital letter

Genes in order:
1. chaA (b1216): Na+/K+:H+ antiporter ChaA

Transcription units:
- chaA; repressed by GlaR. Weak evidence.
